ANXA4 (annexin A4)
Signalling relations curated in SPIKE. Organism: Homo sapiens.

- Interacts with: GP2 (IP) [PMID 16189514]; H2AX (IP) [PMID 20000738]